One subsystem of iSSON_1240, a genome-scale metabolic model of Shigella sonnei Ss046: 4 reactions and 4 genes.

1. Glyoxalate carboligase, EC 4.1.1.47
   2 Glyoxylate + H+ → 2-Hydroxy-3-oxopropanoate + CO2  (cytosol)
   Genes: gcl

2. Glycolate dehydrogenase (NAD), EC 1.1.1.79, 1.1.1.26, 1.1.1.29
   Glyoxylate + H+ + NADH → Glycolate + NAD+  (cytosol)
   Genes: yiaE or ycdW

3. Glycolate dehydrogenase (NADP), EC 1.1.1.79
   Glyoxylate + H+ + NADPH → Glycolate + NADP+  (cytosol)
   Genes: ycdW or yiaE

4. Glycerate kinase, EC 2.7.1.31
   ATP + (R)-Glycerate → 3-Phospho-D-glycerate + ADP + H+  (cytosol)
   Genes: yhaD

Subsystem: Glyoxylate Metabolism